Metazachlor: biotransformation pathway (enviPath, EAWAG-SOIL)

In guideline laboratory studies on 2 soils there was some mineralisation to carbon dioxide of the phenyl ring (1.9 and 6.9%AR at 91 and 100 days respectively in each soil). The formation of unextracted residues was a significant route of dissipation representing 43.2 %AR at 91 and 100 days in each soil. In the reliable study on a single soil the metabolites metazachlor acid BH479-4 (max 16.2%AR at 91 days) and the sulfonic acid derivative BH479-8 (max 21.6%AR still increasing at study end) were found to be major metabolites in soil with concentrations greater than 10% AR. BH479-9 and BH479-11 reached concentrations of 5.3 and 7.5% AR respectively, the other metabolites identified were detected in smaller amounts. All metabolites identified contained both ring systems, (both the phenyl and the pyrazol rings). Cleavage of either of the ring systems is not a significant route of breakdown. The metabolic pathway of metazachlor proposed on the basis of the reliable route of degradation study in 1 soil is outlined in figure B.8.6. Almost all metabolites can be explained to be formed by glutathione (GSH) conjugation of metazachlor and subsequent degradation of the amino acid oligomer of the GSH side chain.